Three main features (GSIS, beta cell mass and insulin action) and insulin secretion pathway in GK rat
Integrative Analysis of Genome and Expression Profile Data Reveals the Genetic Mechanism of the Diabetic Pathogenesis in Goto Kakizaki (GK) Rats. Yuhuan Meng, et al. Front Genet. 2018;9:724. PMC6335273, F4

The three main features (GSIS, beta cell mass and insulin action) and insulin secretion pathway in GK rat. (A) The time course of expression of related genes associated with the GSIS (red), insulin action (yellow) and beta cell mass (orange) in GK rats. Impaired GSIS appeared early in the first week of life (); insulin sensitivity occurred in the first 3 weeks after birth (), and insulin resistance appeared in peripheral tissues at the age of 8 weeks (); the beta cell mass reduction started as early as fetal age 16 days in GK rat (). (B) Related genes (red) involved in the insulin secretion pathway. In this pathway, glucose is transported into the beta cells by GLUT2 (coded by Slc2a2) and is phosphorylated to glucose-6-phosphate by glucokinase (Gck). Glucose-6-phosphate enters glycolysis and generates pyruvate. The TCA cycle then produces ATP and changes in the ATP/ADP ratio leading to the closure of KATP channel which in turn activates the Ca2+ channel by membrane depolarization which is required for insulin secretion. In addition, Adcy3, Ptprn2, Bmp4, and Fam3b genes were reported to be responsible for calcium transport and activity of Ca2+ channel.

Possible Homo sapiens genes, matched automatically to the figure's text: BAD, PPP1R3E, IDE, HDAC9, GHSR, ADCY3, SLC2A2, CACNA1F, ADCY9, FAM3B, HNF4G, GCK, ABCC8, PPP1R3C
